UBS1 (SGD:S000000369)
GO-CAM causal activity model. Organism: Saccharomyces cerevisiae S288C.

Annotated activities:
- UBS1 has no recorded molecular function [no data found: GO_REF:0000015]
- UBS1 acts in protein export from nucleus [mutant phenotype: PMID 10991951]
- UBS1 acts in protein ubiquitination [mutant phenotype: PMID 10991951]
Other statements:
- UBS1 (located in nucleus) [direct assay: PMID 10991951]